APLNR (apelin receptor)
Signalling relations curated in SPIKE. Organism: Homo sapiens.

- Member of: Rhodopsin-gamma (family)
- Interacts with: APLN (IP) [PMID 16189514]